Reaction: H+ + NADPH + O2 + Dehydroabietadienol <-> 2 H2O + NADP+ + Dehydroabietadienal (SABIO-RK)
Rhea Reaction: 26258

Pinus taeda: abietadienol hydroxylase (EC 1.14.14.145).
  - NADPH + Dehydroabietadienol + O2 + H+ => NADP+ + H2O + Dehydroabietadienal; rate law Michaelis-Menten; recombinant; pH 7.6, 30 °C; Vmax 3.517e-09 ± 4.167e-10 mol s^-1 g^-1, concentration(Dehydroabietadienol) 1.8e-07 to 3.6e-05 M, Km(Dehydroabietadienol) 5.3e-06 ± 2.7e-06 M, concentration(NADPH) 0.0001 M, concentration(unknown compound) 0.1 mg/ml